Organism: Homo sapiens
Source: CollecTRI2
Regulator class: DNA-binding transcription factor
Content: signed links from curated resources and from text mining of abstracts (ExTRI2); counts in brackets are statements of an increase or a decrease

Activated targets (18):
- CCT8 (chaperonin containing TCP1 subunit 8): ExTRI2, GOA, NTNU Curated; PMID 12788937
- CDH5 (cadherin 5): ExTRI2; PMID 29375705
- CTNNB1 (catenin beta 1): ExTRI2; PMID 37394639
- EDNRB (endothelin receptor type B): ExTRI2; PMID 30332284
- EPOR (erythropoietin receptor): ExTRI2; PMID 12021194
- FOS (Fos proto-oncogene, AP-1 transcription factor subunit): ExTRI2, HTRI, NTNU Curated, DoRothEA_A (2 up, 1 down); PMID 15548518, 15684718, 23063436, 7958835, 31018569, 17704799, 7851904
- FOXD3 (forkhead box D3): ExTRI2; PMID 23266330
- HIF1A (hypoxia inducible factor 1 subunit alpha): ExTRI2; PMID 17704799, 27959451, 25401928, 31344385
- IFNG (interferon gamma): ExTRI2 (2 up, 0 down); PMID 30484328, 17655752
- MMP10 (matrix metallopeptidase 10): ExTRI2; PMID 20432469
- MTDH (metadherin): ExTRI2 (3 up, 0 down); PMID 37394639
- RNASEH2A (ribonuclease H2 subunit A): ExTRI2; PMID 36638810
- SELE (selectin E): ExTRI2; PMID 9596782
- SNAI2 (snail family transcriptional repressor 2): ExTRI2; PMID 23266330
- SOX10 (SRY-box transcription factor 10): ExTRI2; PMID 23266330
- STAT3 (signal transducer and activator of transcription 3): ExTRI2; PMID 34976781
- VEGFA (vascular endothelial growth factor A): ExTRI2, NTNU Curated (3 up, 0 down); PMID 12975317, 37452291, 17704799, 34658341, 25203538
- VEGFC (vascular endothelial growth factor C): ExTRI2 (2 up, 0 down); PMID 28188790

Repressed targets (19):
- KRT8 (keratin 8): ExTRI2; PMID 8892757
- TP53 (tumor protein p53): ExTRI2; PMID 32104682
- DHFR (dihydrofolate reductase): NTNU Curated; PMID 15684718
- MMP14 (matrix metallopeptidase 14): ExTRI2 (2 up, 4 down); PMID 24719561, 26637400, 33650647
- HMOX1 (heme oxygenase 1): ExTRI2, NTNU Curated (1 up, 9 down); PMID 16456000, 20348279, 25351511
- CCND1 (cyclin D1): NTNU Curated; PMID 15684718
- ID4 (inhibitor of DNA binding 4): ExTRI2; PMID 38188675
- RHO (rhodopsin): NTNU Curated; PMID 11023875
- SERPINE1 (serpin family E member 1): ExTRI2, NTNU Curated (0 up, 7 down); PMID 23708702, 32104682
- TJP1 (tight junction protein 1): ExTRI2; PMID 29510139
- CDH1 (cadherin 1): ExTRI2 (0 up, 5 down); PMID 31511359, 38188675, 29510139
- OCLN (occludin): ExTRI2; PMID 29510139
- GATA3 (GATA binding protein 3): ExTRI2; PMID 29510139
- NOS2 (nitric oxide synthase 2): ExTRI2, GEREDB (1 up, 3 down); PMID 12896968
- SYNM (synemin): ExTRI2; PMID 31461342
- ABHD10 (abhydrolase domain containing 10, depalmitoylase): ExTRI2 (0 up, 3 down); PMID 37400491
- EGR1 (early growth response 1): ExTRI2, NTNU Curated (1 up, 2 down); PMID 11566878, 23063436, 27538444, 17704799
- MYH6 (myosin heavy chain 6): ExTRI2, TRRUST, SIGNOR (0 up, 5 down); PMID 12933792
- CXCL16 (C-X-C motif chemokine ligand 16): ExTRI2; PMID 36950218

Targets with no sign in the literature, given a positive sign by the database's default rules (21):
- CD274 (CD274 molecule): ExTRI2; PMID 34658341
- MIR155HG (MIR155 host gene): ExTRI2; PMID 25401928
- TNF (tumor necrosis factor): ExTRI2; PMID 34658341
- PSAP (prosaposin): ExTRI2; PMID 8460394
- MIEF1 (mitochondrial elongation factor 1): ExTRI2; PMID 35858708
- RAP1A (RAP1A, member of RAS oncogene family): ExTRI2; PMID 34658341
- PCYT1A (phosphate cytidylyltransferase 1A, choline): NTNU Curated; PMID 19168148
- CAV1 (caveolin 1): ExTRI2, NTNU Curated; PMID 19483189
- LCK (LCK proto-oncogene, Src family tyrosine kinase): ExTRI2; PMID 7909357
- ICAM1 (intercellular adhesion molecule 1): ExTRI2; PMID 33185705
- LOXL2 (lysyl oxidase like 2): ExTRI2; PMID 35409069
- DNM1L (dynamin 1L): ExTRI2; PMID 37422450
- SNAI1 (snail family transcriptional repressor 1): ExTRI2; PMID 35409069
- MIR4269 (microRNA 4269): ExTRI2; PMID 31182803
- SMC3 (structural maintenance of chromosomes 3): ExTRI2; PMID 25515564
- TAAR5 (trace amine associated receptor 5): ExTRI2; PMID 12933792
- NID1 (nidogen 1): ExTRI2; PMID 35409069
- BMP1 (bone morphogenetic protein 1): ExTRI2; PMID 35409069
- SERPINF1 (serpin family F member 1): ExTRI2; PMID 35409069
- PRKAA1 (protein kinase AMP-activated catalytic subunit alpha 1): ExTRI2; PMID 34658341
- DCN (decorin): ExTRI2; PMID 35409069

Regulator: ELK3 (ETS transcription factor ELK3)
